# ATP-binding cassette, sub-family E, member 1
KEGG ortholog K06174
Symbol: ABCE1, Rli1

## Functional classification
KEGG Orthology (KO) > Brite Hierarchies > Protein families: genetic information processing > Ribosome biogenesis
Ribosome biogenesis > Eukaryotic type > Pre-40S particles > Other pre-40S particles

## Genes in model organisms
Homo sapiens (human): ABCE1
Mus musculus (house mouse): Abce1
Drosophila melanogaster (fruit fly): pix
Caenorhabditis elegans (nematode): abce-1
Saccharomyces cerevisiae (budding yeast): RLI1
Arabidopsis thaliana (thale cress): ABCE1, ABCE2
Rattus norvegicus (rat): Abce1
Danio rerio (zebrafish): abce1
Schizosaccharomyces pombe (fission yeast): rli1
Oryza sativa japonica (Japanese rice): 4329031, 4350692

## Cross-references
COG: COG1245

## References
Martinand C et al. RNase L inhibitor is induced during human immunodeficiency virus type 1 infection and down regulates the 2-5A/RNase L pathway in human T cells. J Virol 73:290-6 (1999) PMID:9847332
Yarunin A et al. Functional link between ribosome formation and biogenesis of iron-sulfur proteins. EMBO J 24:580-8 (2005) doi:10.1038/sj.emboj.7600540
